MNXR133125: kynurenine--oxoglutarate transaminase

Reaction: alpha-aminobutyric acid + Keto-Acid = 2-oxobutanoate + L-phenylalanine
Not balanced or not checked.
Compounds:
- alpha-aminobutyric acid (MNXM15850; chebi:35621), C4H9NO2, charge 0, SMILES CCC(N)C(=O)O
- Keto-Acid (MNXM162544; seedM:cpd29316)
- 2-oxobutanoate (MNXM159; chebi:16763), C4H5O3, charge -1, SMILES CCC(=O)C(=O)[O-]
- L-phenylalanine (MNXM741664; chebi:58095), C9H11NO2, charge 0, SMILES [NH3+][C@@H](CC1=CC=CC=C1)C(=O)[O-]
EC numbers: 2.6.1.7 (kynurenine--oxoglutarate transaminase)

The same reaction in each source database:
- SABIO-RK 7012: 2-Oxobutyrate + Phenylalanine = Aminobutyrate + Ketoacid
